Candidate Homo sapiens genes, from OCR of the figure and alias matching: RPA3, MAL, FUT8, PCNA, CDK2

Caption: FUT8 overexpression promotes DNA replication. Differentially expressed proteins (1.5-fold upregulated proteins) between LNCaP-FUT8/LNCaP-Ctr that were identified in our global proteomics analysis were subjected to the Kyoto Encyclopedia of Genes and Genomes (KEGG) pathway analysis. Several proteins including the subunits of DNA polymerase alpha primase complex, DNA polymerase delta and epsilon along with minichromosome maintenance (MCM) and proliferation cell nuclear antigen (PCNA) were identified in LNCaP-FUT8 cells compared to the wildtype control (A). The same 1.5-fold upregulated proteomics data were analyzed for cell cycle analysis showing overexpression of many S phase and G2/M cell phase cycle proteins (B). Bubble blot showing the expression of PCNA and CDK2 expression correlation between the two LNCaP-FUT8 and LNCaP Ctr cell lines (C). Western Blot analysis showing PCNA and CDK2 expression between the LNCaP Ctr and LNCaP-FUT8 cell lysate. Actin was included that accounted for the amount of loading across lanes (D).
Paper: A Comprehensive Analysis of FUT8 Overexpressing Prostate Cancer Cells Reveals the Role of EGFR in Castration Resistance. Naseruddin Höti, et al. Cancers (Basel). 2020 Feb;12(2):468. PMC7072180, F4
Pathway figure: FUT8 overexpression promotes DNA replication
